Organism: Arabidopsis thaliana
Source: AraCyc 15.0

Steps:
1. UDP-α-D-glucose + D-glucopyranose 6-phosphate => H+ + UDP + α,α-trehalose 6-phosphate (EC 2.4.1.15)
   enzyme: alpha,alpha-trehalose-phosphate synthase (UDP-forming), encoded by TPS6 (AT1G68020.2); evidence: experimental, PMID 17981987
   enzyme: alpha,alpha-trehalose-phosphate synthase (UDP-forming), encoded by TPS3 (AT1G17000.1), TPS4 (AT4G27550.1), TPS2 (AT1G16980.1); evidence: computational, PMID 11701378
   enzyme: α,α-trehalose-phosphate synthase (UDP-forming), encoded by TPS11 (AT2G18700.1); located in mitochondrion; evidence: computational
   enzyme: α,α-trehalose-phosphate synthase (UDP-forming), encoded by AT1G06410.1, TPS10 (AT1G60140.1), AT1G70290.1, TPS9 (AT1G23870.1), TPS5 (AT4G17770.1); evidence: computational
   enzyme: alpha,alpha-trehalose-phosphate synthase (UDP-forming), encoded by TPS1 (AT1G78580.1); evidence: experimental, PMID 11520870
2. α,α-trehalose 6-phosphate + H2O => α,α-trehalose + phosphate (EC 3.1.3.12)
   enzyme: trehalose-phosphatase, encoded by TPPB (AT1G78090.1); evidence: experimental, PMID 9681009
   enzyme: trehalose-phosphatase, encoded by AT1G06410.1, AT1G70290.1, AT5G51460.1, TPPH (AT4G39770.1), TPPD (AT1G35910.1), TPS9 (AT1G23870.1), TPPF (AT4G12430.1), TPPC (AT1G22210.1), TPPE (AT2G22190.1), TPPI (AT5G10100.1), TPPJ (AT5G65140.1), TPS10 (AT1G60140.1), TPPG (AT4G22590.1), TPS5 (AT4G17770.1); evidence: computational
   enzyme: trehalose-phosphatase, encoded by TPS11 (AT2G18700.1); located in mitochondrion; evidence: computational
   enzyme: trehalose-phosphatase, encoded by TPS6 (AT1G68020.2); evidence: computational, experimental, PMID 17981987
   enzyme: trehalose-phosphatase, encoded by TPPA (AT5G51460.3); evidence: computational, experimental, PMID 9681009

Genes (21): ATTPS6, TPS3, TPS11, TPS7, TPS10, TPS1, TPS4, TPS8, TPS9, TPS2, TPS5, TPPB, ATTPPA, TPPH, TPPD, TPPF, TPPC, TPPE, TPPI, TPPJ, TPPG

Pathway name: trehalose biosynthesis I

Identifier: TRESYN-PWY
Synonyms: trehalose biosynthesis
Pathway class: Trehalose Biosynthesis
Evidence: experimental
References: PMID 11520870, 16553896, 15667325

Summary:
General Information:

Trehalose is a disaccharide widespread among microorganisms and invertebrates [PMID 4377836], where it plays a role in stress protection, particularly with regard to desiccation, freezing, and heat stress [PMID 2256682, 9302019]. Until recently, it was thought that plants did not produce trehalose. However, using GC-MS and NMR analysis, trehalose was shown to be produced in Arabidopsis [PMID 11520870]. In fact, an Arabidopsis mutant with a T-DNA insertion disrupting AtTPS1 is embryo lethal, indicating that trehalose synthesis plays an essential role in plants [PMID 11851922].

The biosynthesis pathway is the same for all species and comprises two steps: the formation of α,α-trehalose 6-phosphate from glucose and glucose 6-phosphate by a trehalose-6-phosphate synthase (TPS) and the conversion of this compound into trehalose by a trehalose-phosphatase (TPP). In Arabidopsis, a large number of genes were shown to be structurally related to both TPSs and TPPs [PMID 11701378], however, only a handful have been shown so far to possess those activities [PMID 11520870].
